prop-2-ynal + NAD(+) + H2O = propynoate + NADH + 2 H(+)
Rhea reaction RHEA:30879

Left side:
- prop-2-ynal: CHEBI:27976; formula C3H2O, charge 0; SMILES C#CC=O
- NAD(+) [NAD(1−)]: CHEBI:57540; formula C21H26N7O14P2, charge -1; SMILES NC(=O)c1ccc[n+]([C@@H]2O[C@H](COP(=O)([O-])OP(=O)([O-])OC[C@H]3O[C@@H](n4cnc5c(N)ncnc54)[C@H](O)[C@@H]3O)[C@@H](O)[C@H]2O)c1
- H2O [water]: CHEBI:15377; formula H2O, charge 0; SMILES O
Right side:
- propynoate: CHEBI:15364; formula C3HO2, charge -1; SMILES C#CC(=O)[O-]
- NADH [NADH(2−)]: CHEBI:57945; formula C21H27N7O14P2, charge -2; SMILES NC(=O)C1=CN([C@@H]2O[C@H](COP(=O)([O-])OP(=O)([O-])OC[C@H]3O[C@@H](n4cnc5c(N)ncnc54)[C@H](O)[C@@H]3O)[C@@H](O)[C@H]2O)C=CC1
- 2 x H(+) [hydron]: CHEBI:15378; formula H, charge 1; SMILES [H+]
Reaction SMILES (left to right): C#CC=O.NC(=O)C1=CC=C[N+]([C@@H]2O[C@H](COP(=O)([O-])OP(=O)([O-])OC[C@H]3O[C@@H](N4C=NC5=C4N=CN=C5N)[C@H](O)[C@@H]3O)[C@@H](O)[C@H]2O)=C1.[H]O[H]>>C#CC(=O)[O-].NC(=O)C1=CN([C@@H]2O[C@H](COP(=O)([O-])OP(=O)([O-])OC[C@H]3O[C@@H](N4C=NC5=C4N=CN=C5N)[C@H](O)[C@@H]3O)[C@@H](O)[C@H]2O)C=CC1.[H+].[H+]
Status: approved, chemically balanced.
Gene Ontology function: GO:0004029 aldehyde dehydrogenase (NAD+) activity
Cross-references: MetaCyc RXN-14224; KEGG R02940
Specific form of: an aldehyde + NAD(+) + H2O = a carboxylate + NADH + 2 H(+) (RHEA:16185)
